Ligand: Prl8a9
Organism: Mus musculus
Protein name: Prolactin-8A9

Receptors in cell-cell communication lists:
Prlr (Prolactin receptor): listed by CellTalkDB; PMID 28245452